MNXR96586: Cellobiose transport via PEPPyr PTS

Reaction: 6-phospho-beta-D-glucosyl-(1->4)-beta-D-glucose [side 1] + pyruvate [side 1] = 2 H(+) [side 1] + D-cellobiose [side 2] + phosphoenolpyruvate [side 1]
Mass and charge balanced. Transport between compartments.

The same reaction in each source database:
- BiGG CELBpts (Cellobiose transport via PEPPyr PTS): Pyruvate [cytosol] + 6-Phospho-beta-D-glucosyl-(1,4)-D-glucose [cytosol] = Phosphoenolpyruvate [cytosol] + Cellobiose [extracellular]
- ModelSEED rxn05518 (cellobiose transport via PEP:Pyr PTS; CELBpts; cellobiose-specific PTS system IIA component; cellobiose-specific PTS system IIB component; cellobiose-specific PTS system IIC component): Phosphoenolpyruvate [inside] + CELB [outside] = Pyruvate [inside] + cellobiose 6-phoshate [inside]
- ModelSEED rxn30252 (cellobiose transport via PEP:Pyr PTS (periplasm); CELBptspp; cellobiose transport via PEP:Pyr PTS; cellobiose-specific PTS system IIA component; cellobiose-specific PTS system IIB component; cellobiose-specific PTS system IIC component): Phosphoenolpyruvate [inside] + CELB [outside] = Pyruvate [inside] + cellobiose 6-phoshate [inside]
